Sco-GEM: Lipopolysaccharide biosynthesis
Organism: Streptomyces coelicolor A3(2)
3 reactions and 3 genes.
The model file names no subsystems; reactions are grouped by the subsystem or pathway that their identifiers have in BiGG, VMH, KEGG or MetaCyc, so a group may be only a fragment of its pathway.

reaction | equation | compartment | EC | gene rule | PMID
GDP-mannose 6-dehydrogenase;GDP-mannose dehydrogenase | GDP-D-mannose + H2O + 2 NAD+ -> GDP-alpha-D-mannuronate + 3 H+ + 2 NADH | cytoplasm | 1.1.1.132 | G_SCO0382 | -
heptose 7-phosphate kinase | ATP + D-ALPHABETA-D-HEPTOSE-7-PHOSPHATE -> ADP + D-glycero-beta-D-manno-heptose1,7-bisphosphate + H+ | cytoplasm | 2.7.1.167 | G_SCO6187 | -
lauroyl acyltransferase | Dodecanoyl-[acyl-carrier protein] + alpha-Kdo-(2->4)-alpha-Kdo-(2->6)-lipidIVA -> acyl carrier protein + alpha-Kdo-(2->4)-alpha-Kdo-(2->6)-(lauroyl)-lipidIVA | cytoplasm | 2.3.1.241 | G_SCO1526 | -